Organism: Bos taurus
Type: enzyme
General function: Involved in electron carrier activity

Associated metabolites:
Heme

Protein: COX1 (UniProt A1XEF1, BMDBP01535)